4-Aminobenzoic Acid
Rattus norvegicus, Comparative Toxicogenomics Database, MeSH D010129

Interactions in context:
- 4-biphenylamine inhibits the reaction [NAT2 protein results in increased acetylation of 4-Aminobenzoic Acid] (PMID 18842621)
- NAT2 protein results in increased acetylation of 4-Aminobenzoic Acid (PMID 18842621)
- 4-Aminobenzoic Acid promotes the reaction [SLC22A7 protein results in increased export of Orotic Acid] (PMID 22981274)
